# EZH2 (enhancer of zeste 2 polycomb repressive complex 2 subunit) (part 1 of 2)

Organism: Homo sapiens
Source: CollecTRI2
Regulator class: transcription cofactor
Content: signed links from curated resources and from text mining of abstracts (ExTRI2); counts in brackets are statements of an increase or a decrease

Activated targets (203):
- ABCG2: ExTRI2 (2 up, 1 down); PMID 34093860, 28760736, 26268246
- ACP5: ExTRI2; PMID 33686766
- ACTA1: ExTRI2 (2 up, 0 down); PMID 32041748, 35780904
- ACTA2: ExTRI2 (5 up, 0 down); PMID 34859108, 31579944, 31408621, 34985374, 33391480, 35994849
- ADAMTS5: ExTRI2; PMID 27539752
- AKT1: ExTRI2 (8 up, 3 down); PMID 30305602, 25505847, 34655667, 33791221, 24719098, 28539837, 34791100, 25633838 and 4 more
- ALDH2: ExTRI2; PMID 30692641
- ANPEP: ExTRI2; PMID 37941056
- ANXA2: ExTRI2; PMID 32990923
- AR: ExTRI2 (7 up, 2 down); PMID 30517868, 30628724, 28059767, 36288553, 26890396, 23893242, 32097843, 23239736 and 1 more
- AREG: ExTRI2 (2 up, 0 down); PMID 31004257
- AURKB: ExTRI2; PMID 37021526
- AXL (AXL receptor tyrosine kinase): ExTRI2, TRRUST (3 up, 0 down); PMID 23077658, 31240814, 30783079
- BAP1: ExTRI2; PMID 30405850
- BCL2L1: ExTRI2; PMID 26973857, 37989985
- BIRC5: ExTRI2 (2 up, 0 down); PMID 35281418, 35322532
- BMI1: ExTRI2 (2 up, 0 down); PMID 25526925, 26715809
- BMP10: ExTRI2; PMID 22158708
- BZW2: ExTRI2; PMID 37067340
- CARMIL1: ExTRI2; PMID 30755532
- CASC9: ExTRI2 (2 up, 0 down); PMID 28854977, 32982303
- CCN4: ExTRI2; PMID 37182601
- CCNB1: ExTRI2 (2 up, 0 down); PMID 24745014, 29156731, 24927902, 19079346
- CCND1: ExTRI2, TRRUST (16 up, 1 down); PMID 20132185, 21697275, 9627269, 30159126, 34766670, 23529930, 28569779, 27092879 and 9 more
- CCND3: ExTRI2; PMID 35281418, 28322158
- CCNE1: ExTRI2, TRRUST (2 up, 0 down); PMID 20132185, 33072570, 22094936
- CCNE2: ExTRI2 (2 up, 0 down); PMID 23739676, 35281418
- CD276: ExTRI2 (4 up, 0 down); PMID 37114557
- CD44: ExTRI2 (4 up, 0 down); PMID 30621625, 28760736, 26268246, 32990923
- CDCA8 (cell division cycle associated 8): ExTRI2 (2 up, 0 down); PMID 35094010
- CDH2 (cadherin 2): ExTRI2 (4 up, 0 down); PMID 34531686, 26604082, 25739318
- CDK1: ExTRI2 (2 up, 0 down); PMID 24745014, 29156731, 24927902, 22094936
- CDK2: ExTRI2; PMID 35856444
- CDK20: ExTRI2; PMID 25500144
- CDK4: ExTRI2 (2 up, 0 down); PMID 36642705, 35856444, 28322158
- CDR1-AS: ExTRI2; PMID 33498476
- CHEK1: ExTRI2 (3 up, 0 down); PMID 33408782
- CHST7: ExTRI2; PMID 35802620
- COL10A1: ExTRI2; PMID 31409892
- COL1A1: ExTRI2 (2 up, 0 down); PMID 38016026, 27823969
- COL3A1: ExTRI2; PMID 27823969
- CREB1: ExTRI2 (2 up, 2 down); PMID 32194081, 35773744
- CSPG5 (chondroitin sulfate proteoglycan 5): ExTRI2; PMID 37443739
- CTNNB1: ExTRI2 (21 up, 6 down); PMID 27385092, 29294297, 34766670, 22962603, 27092879, 25486432, 28795320, 26592252 and 21 more
- CTSK: ExTRI2; PMID 33686766
- CXCL1: ExTRI2 (2 up, 0 down); PMID 23633491, 28759046
- CXCL12 (C-X-C motif chemokine ligand 12): ExTRI2 (2 up, 1 down); PMID 29028630, 30257200
- CXCL8: ExTRI2 (5 up, 1 down); PMID 30578411, 23633491, 29028630, 31273598, 25069920, 34273373
- CXCR4: ExTRI2 (3 up, 0 down); PMID 26404566, 34741007, 35181615
- CYP27B1: ExTRI2; PMID 33163485
- DAB2: ExTRI2; PMID 22469510
- DDX11: ExTRI2; PMID 33614480
- DNMT1: ExTRI2 (3 up, 1 down); PMID 29221985, 28928895, 27295295
- DNMT3B: ExTRI2 (2 up, 0 down); PMID 36619221
- E2F1: ExTRI2 (3 up, 0 down); PMID 37198697, 23803199, 35094010, 30031020, 24916103, 24845612
- E2F3: ExTRI2; PMID 25017995
- E2F6: ExTRI2; PMID 25341040
- EDN1: ExTRI2; PMID 25237831
- EFNB2: ExTRI2; PMID 22593192
- EGFR: ExTRI2 (4 up, 1 down); PMID 34156519, 37269912, 21512140, 34844838
- EHMT2: ExTRI2; PMID 28246360
- EIF4EBP1: ExTRI2; PMID 25505847
- EMX2 (empty spiracles homeobox 2): ExTRI2; PMID 31468686
- EPCAM: ExTRI2 (3 up, 0 down); PMID 25893293, 37941056, 34029540
- ERG: ExTRI2; PMID 28887309
- ETFA (electron transfer flavoprotein subunit alpha): ExTRI2; PMID 34405537
- F11R: ExTRI2 (2 up, 0 down); PMID 28973837
- FASN: ExTRI2; PMID 28833137
- FN1: ExTRI2 (8 up, 4 down); PMID 31070797, 30539787, 34224844, 37443739, 35780904, 38016026, 29207671, 29731896 and 2 more
- FOXL2: ExTRI2; PMID 28209164
- FOXM1 (forkhead box M1): ExTRI2 (2 up, 0 down); PMID 32529327, 35281418
- FOXP1: ExTRI2; PMID 29122756
- FOXP3: ExTRI2, IntAct, NTNU Curated (3 up, 2 down); PMID 22896699, 27909059, 26786119, 31952907
- FUBP1: ExTRI2; PMID 31651209, 27278257
- GFRA1: ExTRI2 (2 up, 0 down); PMID 31642440
- GLI1: ExTRI2 (2 up, 0 down); PMID 37198697, 28759046, 9165343
- GPM6A: ExTRI2; PMID 37498408
- GSK3A: ExTRI2; PMID 25505847
- HCN4: ExTRI2; PMID 22158708
- HEPHL1: ExTRI2; PMID 22357272
- HLA-A (major histocompatibility complex, class I, A): ExTRI2; PMID 35973200
- HTR7: ExTRI2; PMID 34771469
- ID3: ExTRI2; PMID 29242551
- IDH2: ExTRI2; PMID 37210576
- IGF1R: ExTRI2 (2 up, 0 down); PMID 31305292, 31216925
- IL11: ExTRI2; PMID 30578411
- IL17F: ExTRI2, CytReg (2 up, 0 down); PMID 21674483
- IL1B: ExTRI2 (2 up, 1 down); PMID 25069920, 29132376, 34325277
- IL4: ExTRI2, CytReg (3 up, 2 down); PMID 24108699, 16009709, 21624129, 18285333, 36775374, 33941868
- IL6: ExTRI2 (11 up, 5 down); PMID 27815838, 37459919, 23633491, 29028630, 25069920, 28939663, 29285251, 33177650 and 7 more
- IRF4: ExTRI2; PMID 28052011, 33436557
- JAG1: ExTRI2; PMID 29227285
- KDM6A: ExTRI2; PMID 34520565
- KDM6B: ExTRI2; PMID 34520565
- KPNB1: ExTRI2, TRRUST (2 up, 0 down); PMID 24132643
- KRT14: ExTRI2; PMID 36446780
- KRT5: ExTRI2; PMID 30692641
- LAMC2: ExTRI2; PMID 29846172
- LCN2: ExTRI2; PMID 30341286
- LINC00632: ExTRI2; PMID 33498476
- LINC00665: ExTRI2; PMID 34094920
- LINC00963: ExTRI2; PMID 34076983
- LMNA: ExTRI2; PMID 32990923
- LOXL4: ExTRI2; PMID 32754259
- LPAR1: ExTRI2 (3 up, 0 down); PMID 33292225, 34666777
- MAFA: ExTRI2; PMID 29529600, 37309004
- MALAT1: ExTRI2 (2 up, 1 down); PMID 32774475, 35747989, 30295189, 25600645
- MDM2: ExTRI2; PMID 33948362, 30008615
- MDM4: ExTRI2; PMID 26973857
- MICU1: ExTRI2; PMID 26378043
- MIR1301: ExTRI2 (3 up, 0 down); PMID 29790898
- MIR375 (microRNA 375): ExTRI2 (2 up, 0 down); PMID 33854524
- MKI67: ExTRI2; PMID 37230995, 35269532
- MMP1: ExTRI2 (4 up, 0 down); PMID 37031807, 33884563
- MMP10: ExTRI2; PMID 33884563
- MMP13: ExTRI2 (3 up, 1 down); PMID 27539752, 31409892, 31631036
- MMP2: ExTRI2, TRRUST (6 up, 1 down); PMID 21629038, 35172677, 29286132, 35729773, 34325277
- MMP3: ExTRI2; PMID 33884563
- MMP7: ExTRI2; PMID 37331417
- MMP8 (matrix metallopeptidase 8): ExTRI2; PMID 33884563
- MMP9: ExTRI2 (9 up, 8 down); PMID 32346422, 25359725, 25833838, 23803199, 29261844, 34093860, 31916627, 37199893 and 6 more
- MSX1: ExTRI2; PMID 27322685
- MTOR: ExTRI2 (4 up, 0 down); PMID 25505847, 31190748, 24719098, 34224844, 36930428
- MUC5AC: ExTRI2; PMID 34273373
- MUC5B: ExTRI2; PMID 34273373
- MYC: ExTRI2, TRRUST (10 up, 6 down); PMID 23079660, 28914785, 30305602, 19934320, 37114557, 28052011, 27092879, 31651209 and 10 more
- MYF5 (myogenic factor 5): ExTRI2; PMID 32822641
- MYOCD: ExTRI2; PMID 27578795
- MYOG: ExTRI2 (3 up, 0 down); PMID 22426358, 21892963, 30279181, 32822641
- NEAT1: ExTRI2 (5 up, 0 down); PMID 35568718
- NES: ExTRI2; PMID 17525233, 20979531
- NFKB1: ExTRI2; PMID 37031807
- NFKBIZ: ExTRI2 (2 up, 0 down); PMID 32701505
- NGF: ExTRI2; PMID 33177650
- NOTCH1: ExTRI2 (5 up, 2 down); PMID 25833838, 28255276, 31122254, 20814569, 27049834, 24516139
- NOX4: ExTRI2 (2 up, 0 down); PMID 32025238, 31914694
- ORAI2: ExTRI2; PMID 34144503
- P4HA1: ExTRI2; PMID 32199274
- PAK1: ExTRI2; PMID 25215948
- PCAT1: ExTRI2; PMID 31927050
- PCNA: ExTRI2, TRRUST (2 up, 1 down); PMID 21629038, 37182601
- PCP4L1: ExTRI2; PMID 35234607
- PDK1: ExTRI2 (3 up, 0 down); PMID 35892859
- PIK3IP1 (phosphoinositide-3-kinase interacting protein 1): ExTRI2; PMID 25686104, 29590609, 35852858
- PITX2: ExTRI2 (2 up, 0 down); PMID 37182601
- PKMYT1: ExTRI2 (2 up, 0 down); PMID 35580699
- PPP3CA: ExTRI2 (2 up, 0 down); PMID 35083555
- PRC1: ExTRI2; PMID 31363169, 16359901
- PRDM9: ExTRI2; PMID 31092221, 15225548
- PRDX6: ExTRI2; PMID 31640461
- PROM1: ExTRI2; PMID 20979531
- PTK2: ExTRI2; PMID 35538070
- PTK2B: ExTRI2; PMID 35184652
- PTTG1: ExTRI2; PMID 31363169
- PXN: ExTRI2; PMID 33685449
- RBM5: ExTRI2; PMID 24811343
- RELA: ExTRI2 (2 up, 0 down); PMID 30378143, 37031807
- RELB: ExTRI2 (3 up, 0 down); PMID 27764181, 30378143
- RMRP (RNA component of mitochondrial RNA processing endoribonuclease): ExTRI2; PMID 37437580
- RNF144B: ExTRI2; PMID 28963737
- ROS1: ExTRI2; PMID 28759046
- RPS6KB1: ExTRI2; PMID 25505847
- RRM2: ExTRI2; PMID 31363169
- SAPCD2: ExTRI2 (2 up, 0 down); PMID 24608043
- SDC1: ExTRI2 (6 up, 0 down); PMID 36775382, 33692439
- SET: ExTRI2; PMID 36274363
- SETDB1: ExTRI2, NTNU Curated (4 up, 0 down); PMID 23933322, 35184652, 35864175
- SMAD2: ExTRI2; PMID 34217280
- SMAD3: ExTRI2 (3 up, 0 down); PMID 35085106
- SNAI1 (snail family transcriptional repressor 1): ExTRI2 (4 up, 3 down); PMID 28754964, 25670862, 37269912, 30165191, 32129914, 33158813
- SNHG14 (small nucleolar RNA host gene 14): ExTRI2; PMID 31929143
- SP4 (Sp4 transcription factor): ExTRI2 (3 up, 0 down); PMID 36619221
- SPRY4: ExTRI2; PMID 33879635
- SREBF1: ExTRI2; PMID 31471020
- STAT1: ExTRI2; PMID 33331071
- STAT3: ExTRI2 (10 up, 3 down); PMID 37829803, 35432300, 29286132, 35236381, 23847365, 35259482, 23763996, 32655542 and 7 more
- STAT4: ExTRI2 (2 up, 0 down); PMID 24141370, 24760151
- STK40: ExTRI2 (3 up, 0 down); PMID 32657761
- TBX1: ExTRI2; PMID 33608392
- TBX18: ExTRI2; PMID 27578795
- TBX21: ExTRI2 (4 up, 1 down); PMID 24760151, 24141370, 24238339
- TBX5 (T-box transcription factor 5): ExTRI2; PMID 32774475, 24365598, 31953255
- TGFB1 (transforming growth factor beta 1): ExTRI2 (4 up, 2 down); PMID 25833838, 20668008, 33391480, 34217280, 33948156, 35108527, 26420484
- TIGIT: ExTRI2; PMID 26786119
- TNF: ExTRI2, CytReg (9 up, 7 down); PMID 24567534, 34405442, 29768655, 9627269, 31273598, 29285251, 32370249, 29132376 and 8 more
- TNFSF13B: ExTRI2 (2 up, 0 down); PMID 31910305
- TOP2A: ExTRI2 (3 up, 0 down); PMID 38008711
- TPH1: ExTRI2 (3 up, 0 down); PMID 34771469
- TRAF6: ExTRI2; PMID 33996254
- TROAP: ExTRI2; PMID 33692939
- TSHR: ExTRI2; PMID 26323637, 26427660
- TWIST1 (twist family bHLH transcription factor 1): ExTRI2, TRRUST, SIGNOR (6 up, 5 down); PMID 23836662, 25670862, 34015321, 28088786, 33291558, 27693633, 8255449
- TXN: ExTRI2; PMID 21734239
- UCHL1: ExTRI2; PMID 38016026
- UTRN: ExTRI2; PMID 36966198
- VCAM1 (vascular cell adhesion molecule 1): ExTRI2 (2 up, 1 down); PMID 33686766, 34149887
- VEGFA: ExTRI2 (9 up, 1 down); PMID 24986100, 32805486, 26898301, 25633838, 36479622, 36619221
- VIM: ExTRI2 (8 up, 2 down); PMID 28754964, 31042721, 30408551, 34906623, 34531686, 26604082, 25739318, 31213123 and 2 more
- WNT3A: ExTRI2; PMID 23464430
- WNT5B: ExTRI2; PMID 37182601
- WNT7B: ExTRI2 (3 up, 0 down); PMID 36517590
- WNT9A: ExTRI2; PMID 37182601
- XBP1: ExTRI2 (2 up, 2 down); PMID 35883846, 31961063, 28052011

Repressed targets (634):
- ABCA1: ExTRI2 (2 up, 8 down); PMID 31830648, 27295295, 33097254, 34149887, 31608710
- ABCB1: ExTRI2 (3 up, 2 down); PMID 30106089, 23291714, 25381824, 23562851, 34162179
- ABI3BP: ExTRI2; PMID 31174563
- ACAN: ExTRI2; PMID 31631036
- ACE2: ExTRI2 (0 up, 3 down); PMID 32291076
- ADAMTS1 (ADAM metallopeptidase with thrombospondin type 1 motif 1): ExTRI2, TRRUST (0 up, 2 down); PMID 22514714
- ADD3: ExTRI2; PMID 31497351
- ADGRB1: ExTRI2 (0 up, 7 down); PMID 31582835, 37048131, 33340495, 31676871
- ADIPOQ: ExTRI2 (1 up, 1 down); PMID 35338256
- ADRB2: ExTRI2, TRRUST (0 up, 3 down); PMID 17996646, 24289559
- AFP: ExTRI2; PMID 24737471
- AHNAK (AHNAK nucleoprotein): ExTRI2; PMID 37962808
- AHR: ExTRI2; PMID 36635272
- AIM2: ExTRI2; PMID 28580773
- ALDH1A1: ExTRI2, TRRUST, SIGNOR (1 up, 6 down); PMID 22144423, 31424661, 34491453
- ALDH1A3: ExTRI2; PMID 30968962
- ANGPTL4: ExTRI2 (0 up, 6 down); PMID 29193797, 30814490, 32194081
- ANKRD1 (ankyrin repeat domain 1): ExTRI2 (0 up, 2 down); PMID 30814490
- ANXA6: ExTRI2 (0 up, 2 down); PMID 36160712, 25947258, 38188996
- AOX1 (aldehyde oxidase 1): ExTRI2 (0 up, 4 down); PMID 31383940, 32820250, 31928477
- APC: ExTRI2, TRRUST (0 up, 17 down); PMID 22907428, 37331417, 37329532, 31396323, 30420287, 29144570, 31737207
- APOE: ExTRI2 (0 up, 2 down); PMID 30971429
- AQP1: ExTRI2; PMID 37029114
- ARAP1: ExTRI2 (0 up, 2 down); PMID 35291911
- ARC: ExTRI2; PMID 30728347
- ARG1: ExTRI2 (0 up, 2 down); PMID 37272906, 31487061
- ARHGDIB: ExTRI2; PMID 34006303
- ARRB1: ExTRI2; PMID 32920979
- ASNS (asparagine synthetase (glutamine-hydrolyzing)): ExTRI2; PMID 37382163
- ATF4: ExTRI2 (0 up, 2 down); PMID 35883846
- ATG5: ExTRI2 (0 up, 3 down); PMID 29416002, 36091809
- ATG7: ExTRI2; PMID 29416002, 36752339
- ATOH8: ExTRI2 (1 up, 5 down); PMID 30786928, 33546582
- AXIN2: ExTRI2 (1 up, 2 down); PMID 24292603, 21512140, 30563890
- BACH2: ExTRI2; PMID 31961063
- BAK1: ExTRI2 (1 up, 1 down); PMID 29687868, 27386402
- BAX: ExTRI2 (0 up, 2 down); PMID 29254212, 29687868, 22992977
- BBC3: ExTRI2 (1 up, 9 down); PMID 36991015, 27472460, 33311453, 23857401, 36272139, 33901015
- BCAT1: ExTRI2 (0 up, 2 down); PMID 31189531
- BCL2: ExTRI2 (2 up, 5 down); PMID 29687868, 31173223, 21841772, 29156731, 26517694, 29805666, 37800319, 22992977
- BCL2L11: ExTRI2 (3 up, 10 down); PMID 30158520, 19893569, 27490482, 29113202, 21270667, 23394612, 30385631, 23852375 and 3 more
- BCL6: ExTRI2 (2 up, 3 down); PMID 32191636, 30575739, 30842630, 36045674, 30166694
- BDNF: ExTRI2 (0 up, 4 down); PMID 25189741, 26108221, 29411538, 38043834, 35906216, 30728347, 24671995, 32588398
- BEX1: ExTRI2; PMID 32119177
- BGLAP: ExTRI2 (0 up, 2 down); PMID 33461200, 37437580, 32332097
- BIK: ExTRI2 (0 up, 3 down); PMID 35371316, 27845892
- BLCAP: ExTRI2; PMID 35574370
- BMAL1: ExTRI2; PMID 25175925
- BMP2 (bone morphogenetic protein 2): ExTRI2 (0 up, 2 down); PMID 33461200, 35581496
- BMP6: ExTRI2; PMID 37602966
- BMPR1B: ExTRI2; PMID 18167341
- BRCA1: ExTRI2, TRRUST (2 up, 9 down); PMID 21406404, 24335192, 19079346, 19886718, 31830649, 32882524, 26888970, 28785086 and 1 more
- BTG2 (BTG anti-proliferation factor 2): ExTRI2; PMID 31959200
- BTNL9: ExTRI2; PMID 37884580
- CACNA1B: ExTRI2; PMID 32651901
- CADM1: ExTRI2; PMID 31334110
- CASP3: ExTRI2 (2 up, 2 down); PMID 28982932, 29805666, 30820607
- CASP9: ExTRI2 (1 up, 1 down); PMID 29805666, 29752567
- CASZ1: ExTRI2 (0 up, 3 down); PMID 22068036
- CBX6: ExTRI2 (0 up, 2 down); PMID 30655550
- CBX7 (chromobox 7): ExTRI2 (0 up, 2 down); PMID 36396821
- CCL17: ExTRI2 (0 up, 2 down); PMID 34449935
- CCL2: ExTRI2 (2 up, 4 down); PMID 33253790, 31266808, 34899918, 29028630, 36038549, 35103851, 31246581, 37142692
- CCL20: ExTRI2; PMID 31273598
- CCL3: ExTRI2; PMID 30692641
- CCL5: ExTRI2 (4 up, 1 down); PMID 31855281, 31273598
- CCL7: ExTRI2; PMID 31246581
- CCN3: ExTRI2 (0 up, 3 down); PMID 23318417, 27815387
- CCNA1: ExTRI2; PMID 34509612
- CCNA2 (cyclin A2): ExTRI2 (0 up, 3 down); PMID 15077161, 26040698, 32482863
- CCNG2: ExTRI2 (0 up, 4 down); PMID 32059342, 38204915
- CD274: ExTRI2 (7 up, 7 down); PMID 31727135, 31331645, 33931470, 35912007, 33899001, 8061902, 36552722, 30343006 and 1 more
- CD38: ExTRI2; PMID 37532787
- CD58: ExTRI2 (0 up, 6 down); PMID 31962268
- CD86: ExTRI2; PMID 30692641
- CD9: ExTRI2; PMID 28952134
- CDH1: ExTRI2, TRRUST, Pavlidis2021 (7 up, 96 down); PMID 21685935, 22161744, 33158813, 24612432, 18806826, 21499305, 28918030, 26897964 and 71 more
- CDH5: ExTRI2 (1 up, 1 down); PMID 29435158, 35779815
- CDK6: ExTRI2 (1 up, 2 down); PMID 29290968, 32482863, 35856444, 28322158
- CDKN1A: ExTRI2, TRRUST (8 up, 101 down); PMID 21629038, 22956625, 27882937, 35031597, 30952377, 35303175, 35604910, 29022893 and 81 more
- CDKN1B: ExTRI2, NTNU Curated (0 up, 17 down); PMID 21765901, 18980972, 34731364, 23887863, 30425057, 24346863, 31004581, 25084021 and 4 more
- CDKN1C: ExTRI2, NTNU Curated (5 up, 22 down); PMID 19340297, 22821416, 29632530, 2674778, 31367252, 32373970, 30378143, 33664990 and 11 more
- CDKN2A: ExTRI2, TRRUST, NTNU Curated (2 up, 68 down); PMID 23289480, 19954516, 19390090, 19564843, 29632530, 26096306, 23887863, 35996686 and 59 more
- CDKN2B (cyclin dependent kinase inhibitor 2B): ExTRI2, TRRUST (2 up, 24 down); PMID 21697275, 32335370, 32850364, 33664859, 28531944, 19954516, 32964984, 19303854 and 15 more
- CDKN2C: ExTRI2 (0 up, 2 down); PMID 33014799
- CDKN2D: ExTRI2 (0 up, 3 down); PMID 35175670, 19390090, 31880094, 34115825
- CDKN3 (cyclin dependent kinase inhibitor 3): ExTRI2 (0 up, 2 down); PMID 37044035
- CDX1: ExTRI2 (0 up, 2 down); PMID 30710891
- CDX2 (caudal type homeobox 2): ExTRI2 (0 up, 2 down); PMID 36765033, 35449124
- CEBPA: ExTRI2 (1 up, 2 down); PMID 23349306, 24947179, 25069920
- CEBPD: ExTRI2; PMID 24810056
- CELF2: ExTRI2 (0 up, 4 down); PMID 35941836, 32826865
- CERK: ExTRI2; PMID 34503116
- CGB5: ExTRI2; PMID 32482863
- CGB7: ExTRI2; PMID 32482863
- CHI3L1: ExTRI2; PMID 28952134
- CHUK: ExTRI2 (0 up, 2 down); PMID 24739462
- CIITA: ExTRI2, TRRUST (0 up, 6 down); PMID 17911618, 21266852, 25862816, 22563434, 26283540, 37565053
- CLDN1: ExTRI2 (1 up, 3 down); PMID 34789399
- CLDN14: ExTRI2; PMID 27207647
- CLDN23: ExTRI2; PMID 25695204
- CLDN5: ExTRI2 (0 up, 2 down); PMID 37848095, 29233846, 34168409
- CLU: ExTRI2 (0 up, 4 down); PMID 23362253, 22068036, 25505154
- COL1A2 (collagen type I alpha 2 chain): ExTRI2 (1 up, 2 down); PMID 37031807
- CORO1A: ExTRI2 (0 up, 2 down); PMID 21205084, 29632530, 30256410
- CPEB3: ExTRI2; PMID 30799082
- CPT1B: ExTRI2; PMID 31735087
- CREB3L1: ExTRI2 (1 up, 1 down); PMID 25359725
- CRYM: ExTRI2; PMID 35414504
- CS: ExTRI2; PMID 35495108
- CSF1: ExTRI2; PMID 27934660
- CST3: ExTRI2 (0 up, 2 down); PMID 35075612
- CTDSP2: ExTRI2; PMID 26781064
- CTDSPL: ExTRI2; PMID 26781064
- CTNNBIP1: ExTRI2; PMID 29262600
- CWF19L1: ExTRI2; PMID 32508030
- CXCL10: ExTRI2 (1 up, 14 down); PMID 37146769, 34301901, 29053336, 33709190, 29248547, 36469862, 34016720, 36387055 and 2 more
- CXCL3: ExTRI2 (1 up, 2 down); PMID 35188401, 34462420
- CXCL9: ExTRI2 (0 up, 3 down); PMID 33709190, 34016720, 36387055, 26503055
- CXXC4: ExTRI2 (0 up, 6 down); PMID 23949225, 25064842, 35987088
- CYCS: ExTRI2; PMID 29687868
- CYP24A1: ExTRI2 (1 up, 1 down); PMID 31907922
- DAB2IP: ExTRI2, NTNU Curated (1 up, 12 down); PMID 15817459, 27036023, 24005834, 20881251, 32816909, 24912918, 31028191, 24289559 and 6 more
- DACT3: ExTRI2, TRRUST, SIGNOR (0 up, 5 down); PMID 22144423
- DCTN6: ExTRI2 (0 up, 10 down); PMID 26656176, 21765901, 23887863, 36494339, 18980972, 32409309, 28683446, 31004581 and 1 more
- DEK: ExTRI2; PMID 25255445
- DEPTOR: ExTRI2 (0 up, 3 down); PMID 32508971, 26735435, 34224844
- DHCR24: ExTRI2 (0 up, 2 down); PMID 36302480
- DHRS4L1: ExTRI2; PMID 22891334
- DHRS4L2: ExTRI2; PMID 22891334
- DICER1: ExTRI2 (0 up, 6 down); PMID 23599754, 26631032, 35253323
- DIRAS3 (DIRAS family GTPase 3): ExTRI2 (0 up, 6 down); PMID 31751560, 36805591, 25077680
- DKK1: ExTRI2 (0 up, 11 down); PMID 31208278, 19351856, 36789537, 28332284, 32329150, 31027730, 36001113, 34037956 and 4 more
- DKK3: ExTRI2 (0 up, 3 down); PMID 33682459, 23792601
- DLC1: ExTRI2 (0 up, 11 down); PMID 23826380, 32725802, 34862367, 35414117
- DLG4: ExTRI2, NTNU Curated (0 up, 2 down); PMID 23932971
- DLL4: ExTRI2; PMID 30755532
- DLX5: ExTRI2 (1 up, 2 down); PMID 34409024
- DMC1: ExTRI2; PMID 16331887
- DNAH8: ExTRI2; PMID 37029114
- DNMT3A: ExTRI2 (1 up, 2 down); PMID 31661141, 30469511
- DOK1: ExTRI2; PMID 24809689
- DPP4: ExTRI2 (0 up, 2 down); PMID 27815838
- DPYD: ExTRI2; PMID 27578004
- DRAM1: ExTRI2 (1 up, 2 down); PMID 36380631
- DRD4: ExTRI2 (0 up, 2 down); PMID 24264533
- DSG2: ExTRI2; PMID 33431674
- DUSP1: ExTRI2; PMID 33821477, 33056982
- DUSP5: ExTRI2 (0 up, 6 down); PMID 32985327, 29312625, 34740634, 32096171, 34192359, 28796262, 33145887
- EAF2: ExTRI2; PMID 27259264, 32878637
- EBF3: ExTRI2 (0 up, 2 down); PMID 37271497, 34906623
- EBI3: ExTRI2; PMID 26030458
- ECM1: ExTRI2; PMID 31335317
- EGLN3 (egl-9 family hypoxia inducible factor 3): ExTRI2 (0 up, 2 down); PMID 37934116, 36778362
- EGR1: ExTRI2 (0 up, 9 down); PMID 37373116, 33821477, 33009487, 22677129, 28131418, 36443397
- EGR3: ExTRI2; PMID 30051352
- ELOVL2: ExTRI2; PMID 35158113
- EN2: ExTRI2; PMID 31790140
- ENPP2: ExTRI2; PMID 37230222
- EOMES: ExTRI2 (1 up, 1 down); PMID 28765163, 29242551
- EPB41L4A: ExTRI2; PMID 30764831
- EPHA7: ExTRI2 (0 up, 4 down); PMID 31273190, 35081333
- EPHB3: ExTRI2 (0 up, 2 down); PMID 30408551, 29789713
- ERAP1: ExTRI2; PMID 33568470
- ERBB2: ExTRI2 (1 up, 2 down); PMID 30305602, 36356296, 34156519, 31053162
- EREG: ExTRI2 (0 up, 2 down); PMID 20306127
- ERN2: ExTRI2; PMID 28167662
- ESR1: ExTRI2 (0 up, 7 down); PMID 35846880, 32368395, 17453341, 20306127, 31704972
- ESRRG: ExTRI2; PMID 29940916, 32529327
- EZH1: ExTRI2 (1 up, 3 down); PMID 27630126, 36212776, 36310058, 31565482
- FADD: ExTRI2; PMID 32194873
- FAS-AS1: ExTRI2 (0 up, 2 down); PMID 24811343
- FBP1: ExTRI2 (0 up, 3 down); PMID 36050791, 31948940, 31383847
- FBXO32 (F-box protein 32): ExTRI2, TRRUST, NTNU Curated (2 up, 8 down); PMID 21546904, 24213577, 30464532, 37551312, 37028779, 36961398
- FBXW7: ExTRI2; PMID 26523864
- FGFR3: ExTRI2; PMID 36396821
- FHIT: ExTRI2 (0 up, 2 down); PMID 25460508
- FHL1: ExTRI2 (0 up, 2 down); PMID 27168161, 29113254, 26908444
- FKBP11 (FKBP prolyl isomerase 11): ExTRI2; PMID 26735435
- FKBP1A: ExTRI2; PMID 32651901
- FMR1 (fragile X messenger ribonucleoprotein 1): ExTRI2 (1 up, 2 down); PMID 27378697
- FOSB: ExTRI2 (1 up, 2 down); PMID 32477007
- FOSL1: ExTRI2 (1 up, 1 down); PMID 25359725
- FOXA1: ExTRI2 (0 up, 5 down); PMID 25531315, 29864144, 31371698, 33827814, 25264199
- FOXA2: ExTRI2; PMID 36798674, 24737471
- FOXC1: ExTRI2, TRRUST (1 up, 5 down); PMID 21465172, 33057161, 29959321, 29864144, 33777677
- FOXF1: ExTRI2 (0 up, 2 down); PMID 35541468
- FOXG1: ExTRI2; PMID 26621269
- FOXK2 (forkhead box K2): ExTRI2; PMID 27773593
- FOXO1: ExTRI2 (2 up, 8 down); PMID 31410199, 31368152, 36310024, 34350670, 34874118, 29113202
- FOXO3: ExTRI2 (2 up, 7 down); PMID 27043660, 36041665, 33519211, 33941868, 36775374, 24845612
- FRZB: ExTRI2; PMID 38050190
- FSD1: ExTRI2 (0 up, 2 down); PMID 25237831
- FTO (FTO alpha-ketoglutarate dependent dioxygenase): ExTRI2; PMID 33966037
- FZD4: ExTRI2; PMID 31981860
- FZD8: ExTRI2; PMID 31431463
- GADD45A: ExTRI2 (0 up, 2 down); PMID 33391480, 35609316
- GADD45B: ExTRI2; PMID 33391480
- GAP43: ExTRI2; PMID 19289832, 29507419
- GATA3: ExTRI2, NTNU Curated (2 up, 6 down); PMID 22986524, 34537772, 24238339, 31968251, 9627269, 19661437
- GATA4: ExTRI2 (0 up, 3 down); PMID 23145205, 35259482, 30541888, 19053175
- GATA6: ExTRI2 (0 up, 5 down); PMID 32907838, 24153105
- GDF15: ExTRI2; PMID 30195769
- GDF6: ExTRI2 (0 up, 2 down); PMID 33298857
- GFAP (glial fibrillary acidic protein): ExTRI2 (1 up, 3 down); PMID 19289832, 23624931, 32410622, 20979531, 36867344
- GFER: ExTRI2 (1 up, 1 down); PMID 36406327
- GFI1: ExTRI2 (1 up, 7 down); PMID 24830456, 28329683
- GLS: ExTRI2 (0 up, 3 down); PMID 34671029
- GPAM: ExTRI2; PMID 36439870
- GPI: ExTRI2; PMID 26735435
- GPRC5C: ExTRI2; PMID 37558192
- GREB1: ExTRI2 (1 up, 1 down); PMID 29212856
- GRIN2C: ExTRI2; PMID 30051352
- GSK3B: ExTRI2 (0 up, 8 down); PMID 37331417, 27092879, 31062382, 30972206, 23464430
- H19: ExTRI2 (1 up, 1 down); PMID 32774475, 36578923, 34517264
- HAND1: ExTRI2; PMID 24153105
- HAVCR2: ExTRI2; PMID 31661141
- HDAC1: ExTRI2, TRRUST (0 up, 2 down); PMID 20132185
- HDAC9: ExTRI2; PMID 31456359
- HEPACAM: ExTRI2; PMID 33024272
- HES1: ExTRI2 (1 up, 4 down); PMID 22778136, 33609540, 28620206, 32869325, 35177106, 36946271
- HES5: ExTRI2; PMID 22821416
- HEY1: ExTRI2 (0 up, 2 down); PMID 28681114, 32554463
- HIC1 (HIC ZBTB transcriptional repressor 1): ExTRI2 (0 up, 2 down); PMID 27071708, 22544915
- HIF1A (hypoxia inducible factor 1 subunit alpha): ExTRI2 (5 up, 7 down); PMID 34104112, 36071871, 27259264, 30458806, 32222493, 31784651, 37934116, 27644248 and 3 more
- HK2: ExTRI2 (1 up, 1 down); PMID 28184935, 34174908
- HLA-C: ExTRI2 (1 up, 2 down); PMID 30705065
- HLA-DRA: ExTRI2; PMID 22563434
- HLA-DRB4: ExTRI2; PMID 32635858
- HMGA2 (high mobility group AT-hook 2): ExTRI2 (2 up, 11 down); PMID 35264108, 33762953, 27401344, 36564076, 30305510, 33452460, 37689710, 33986248 and 2 more
- HMOX1: ExTRI2 (0 up, 5 down); PMID 37800319
- HNF1A (HNF1 homeobox A): ExTRI2; PMID 33158813, 31810492
- HNF1B: ExTRI2; PMID 31636385, 33174391
- HNF4A: ExTRI2; PMID 33158813
- HOTAIR: ExTRI2 (0 up, 2 down); PMID 26457124, 27367027, 28671703, 27542077, 30295189, 24320048, 30764859, 23624935 and 1 more
- HOXA1: ExTRI2 (1 up, 4 down); PMID 33230449, 35018436, 30376874, 32284737, 17525233
- HOXA10: ExTRI2, SIGNOR (0 up, 4 down); PMID 20565746, 18086877
- HOXA4: ExTRI2; PMID 36672939, 18410541
- HOXA5 (homeobox A5): ExTRI2 (0 up, 3 down); PMID 28423732, 30425057
- HOXA7 (homeobox A7): ExTRI2, HTRI; PMID 18460542
- HOXA9: ExTRI2, SIGNOR (0 up, 7 down); PMID 20565746, 24953053, 27879367, 16766534, 23486531, 18410541
- HOXB1: ExTRI2; PMID 24153105
- HOXB13: ExTRI2, TRRUST, SIGNOR (0 up, 8 down); PMID 22808286, 30105866
- HOXB6: ExTRI2; PMID 36672939
- HOXB7: ExTRI2 (0 up, 2 down); PMID 33330444, 24853421
- HOXC10 (homeobox C10): ExTRI2; PMID 24670685
- HOXC9: ExTRI2, IntAct (0 up, 2 down); PMID 25417162, 35467087
- HSD11B2: ExTRI2 (0 up, 3 down); PMID 28302719
- HTRA3: ExTRI2; PMID 31180543
- IBSP (integrin binding sialoprotein): ExTRI2; PMID 25069920
- ICAM1: ExTRI2 (1 up, 1 down); PMID 30692641, 28327608
- ICAM2: ExTRI2; PMID 30692641
- ID4 (inhibitor of DNA binding 4): ExTRI2 (0 up, 2 down); PMID 25115397, 35094293
- IFIH1: ExTRI2; PMID 28940253
- IFNA1: ExTRI2 (1 up, 1 down); PMID 32360600
- IFNB1: NTNU Curated (0 up, 2 down); PMID 23918984
- IFNG: ExTRI2, CytReg (4 up, 4 down); PMID 21624129, 21674483, 35343370, 29036979, 32360600, 18285333, 30692641, 24238339 and 1 more
- IFNGR1: ExTRI2 (1 up, 3 down); PMID 24953652, 33568470
- IGF1: ExTRI2 (0 up, 5 down); PMID 25790853, 28539837, 26517694
- IGF2: ExTRI2; PMID 26407907, 21536749
- IGFBP3: ExTRI2; PMID 28228601, 29202477, 19969553
- IGFBP4: ExTRI2 (0 up, 2 down); PMID 29992318
- IGFBP5: ExTRI2 (1 up, 3 down); PMID 35705732, 29925528, 29896299
- IGFBP7: ExTRI2; PMID 25477340, 26387651
- IHH: ExTRI2 (1 up, 1 down); PMID 27539752, 30926792
- IL10 (interleukin 10): ExTRI2 (0 up, 3 down); PMID 33391480, 29132376, 35197855, 32198816
